Mechanism of Sec biosynthesis in eukaryotes and the Sec machinery-based pathway for synthesis of Cys
Selenoproteins: Molecular Pathways and Physiological Roles. Vyacheslav M. Labunskyy, et al. Physiol Rev. 2014 Jul;94(3):739-777. PMC4101630, F3

Mechanism of Sec biosynthesis in eukaryotes and the Sec machinery-based pathway for synthesis of Cys. The pathway for Sec biosynthesis in eukaryotes is shown, in which phosphoseryl-tRNA kinase (PSTK) provides the phosphorylated intermediate PSer-tRNA[Ser]Sec serving as a substrate for SecS. Selenophosphate (H2SePO3−) generated by SPS2 from selenite and ATP is used as a donor of active Se for SecS (see top right portion of the figure for the final steps in Sec biosynthesis). The de novo synthesis of Cys using the Sec biosynthetic machinery is shown on the bottom right (see text for details).
